Protein: Canx (calnexin)
Species: Mus musculus
Database: PhosphoSitePlus regulatory sites
Protein type: Calcium-binding; Endoplasmic reticulum; Membrane protein, integral; Motility/polarity/chemotaxis
UniProt: P35564

Modified sites with a known effect (1):
- S563 phosphorylation: EEDGVTGsQDEEDSK | function: molecular association, regulation; intracellular localization | protein binding: TrkB (disrupted) | note: regulates TRKB transport to the cell membrane | PMID 37506696
